Fatty acid biosynthesis in Burkholderia orbicola (strain MC0-3)

Class: Lipid metabolism

Member: Acyl carrier protein, gene acpP (Bcenmc03_1082), UniProt B1JYA3
  Location: Cytoplasm
  Function: Carrier of the growing fatty acid chain in fatty acid biosynthesis.
  Evidence for the pathway: by sequence model
Member: Beta-ketoacyl-[acyl-carrier-protein] synthase III, gene fabH (Bcenmc03_1079), UniProt B1JYA0, EC 2.3.1.180
  malonyl-[ACP] + acetyl-CoA + H(+) = 3-oxobutanoyl-[ACP] + CO2 + CoA [RHEA:12080]
  Location: Cytoplasm
  Evidence for the pathway: by sequence model
Member: Enoyl-[acyl-carrier-protein] reductase [NADH], gene fabV (Bcenmc03_4815), UniProt B1K4I6, EC 1.3.1.9
  a 2,3-saturated acyl-[ACP] + NAD(+) = a (2E)-enoyl-[ACP] + NADH + H(+) [RHEA:10240]
  Function: Involved in the final reduction of the elongation cycle of fatty acid synthesis (FAS II). Catalyzes the reduction of a carbon-carbon double bond in an enoyl moiety that is covalently linked to an acyl carrier protein (ACP).
  Evidence for the pathway: by sequence model
